OptFlux repository model iAbaylyiV4: N10-formyl-tetrahydrofolate biosynthesis
Organism: Acinetobacter baylyi ADP1
6 reactions and 6 genes.
The model file names no subsystems; reactions are grouped by the subsystem or pathway that their identifiers have in BiGG, VMH, KEGG or MetaCyc, so a group may be only a fragment of its pathway.

- nadp + 5,10-methylene-thf <=> nadph + 5,10-methenyl-thf in the cytosol. methylenetetrahydrofolate dehydrogenase (nadp+), encoded by folD or folD or ACIAD_RS08225.
- h2o + 5,10-methenyl-thf <=> 10-formyl-thf in the cytosol. methenyltetrahydrofolate cyclohydrolase, encoded by folD or folD.
- glycine + 5,10-methylene-thf + h2o <=> l-serine + thf in the cytosol. glycine hydroxymethyltransferase, encoded by glyA.
- nadp + thf <=> 7,8-dihydrofolate + nadph in the cytosol. dihydrofolate reductase, encoded by ACIAD_RS02330.
- dump + 5,10-methylene-thf <=> dtmp + 7,8-dihydrofolate in the cytosol. thymidylate synthase, encoded by thyA.
- 5-methyl-thf + homocysteine => l-methionine + thf in the cytosol. 5-methyltetrahydrofolate--homocysteine s-methyltransferase, encoded by metH.

Genes: folD, ACIAD_RS08225, glyA, ACIAD_RS02330, metH, thyA